Pathway figure: Monosodium urate (MSU) crystals activate monocytes via the Toll-like receptor (TLR) pathway and the inflammasome
Paper: Developments in the scientific and clinical understanding of gout. Alexander So. Arthritis Res Ther. 2008;10(5):221-221. PMC2592794, F1
Candidate Homo sapiens genes, from OCR of the figure and alias matching: TLR2, TLR4, CD14, MYD88, IL1B

Caption: Monosodium urate (MSU) crystals activate monocytes via the Toll-like receptor (TLR) pathway and the inflammasome. Binding to TLR and CD14 promotes phagocytosis and cell activation through MYD88-dependent signalling mechanisms. In the cytosol, MSU crystals induce the formation of the NALP-3 (NACHT, LRR, and pyrin domain-containing-3) inflammasome and lead to caspase-1 processing of pro-IL-1β. Activation of the endothelium by IL-1β increases trafficking of neutrophils to the inflammatory site. ASC, apoptosis-associated speck-like protein containing a caspase-associated recruitment domain; IL, interleukin; NF-κB, nuclear factor-kappa-B.
